# 6-phosphofructokinase
EC 2.7.1.11
Class: Transferases > Transferring phosphorus-containing groups > Phosphotransferases with an alcohol group as acceptor
Systematic name: ATP:beta-D-fructose-6-phosphate 1-phosphotransferase
Also called: phosphohexokinase; phosphofructokinase I; phosphofructokinase (phosphorylating); 6-phosphofructose 1-kinase; ATP-dependent phosphofructokinase; D-fructose-6-phosphate 1-phosphotransferase; fructose 6-phosphate kinase; fructose 6-phosphokinase; nucleotide triphosphate-dependent phosphofructokinase; phospho-1,6-fructokinase; PFK

[Reaction]
- ATP + beta-D-fructofuranose 6-phosphate = ADP + beta-D-fructofuranose 1,6-bisphosphate

[Reactions in KEGG]
- ATP + D-Fructose 6-phosphate <=> ADP + D-Fructose 1,6-bisphosphate (R00756)
- CTP + D-Fructose 6-phosphate <=> CDP + D-Fructose 1,6-bisphosphate (R00767)
- UTP + D-Fructose 6-phosphate <=> UDP + D-Fructose 1,6-bisphosphate (R00769)
- ITP + D-Fructose 6-phosphate <=> IDP + D-Fructose 1,6-bisphosphate (R00770)
- ATP + Sedoheptulose 7-phosphate <=> ADP + Sedoheptulose 1,7-bisphosphate (R01843)
- D-Tagatose 6-phosphate + ATP <=> D-Tagatose 1,6-bisphosphate + ADP (R03236)
- CTP + D-Tagatose 6-phosphate <=> CDP + D-Tagatose 1,6-bisphosphate (R03237)
- UTP + D-Tagatose 6-phosphate <=> UDP + D-Tagatose 1,6-bisphosphate (R03238)
- ITP + D-Tagatose 6-phosphate <=> IDP + D-Tagatose 1,6-bisphosphate (R03239)
- ATP + beta-D-Fructose 6-phosphate <=> ADP + beta-D-Fructose 1,6-bisphosphate (R04779)

[Substrates]
- ATP; beta-D-fructofuranose 6-phosphate

[Products]
- ADP; beta-D-fructofuranose 1,6-bisphosphate

[Pathways]
- Glycolysis / Gluconeogenesis (map00010)
- Pentose phosphate pathway (map00030)
- Fructose and mannose metabolism (map00051)
- Galactose metabolism (map00052)
- Methane metabolism (map00680)
- Metabolic pathways (map01100)
- Biosynthesis of secondary metabolites (map01110)
- Microbial metabolism in diverse environments (map01120)

[Comment]
- The enzyme from rabbit muscle displays absolute stereoselectivity for the beta-anomer of D-fructofuranose 6-phosphate [9-11]. D-Tagatose 6-phosphate and sedoheptulose 7-phosphate can act as acceptors. UTP, CTP and ITP can act as donors. Not identical with EC 2.7.1.105 6-phosphofructo-2-kinase.

[Orthologs]
- ATP-dependent phosphofructokinase / diphosphate-dependent phosphofructokinase (pfk, pfp, K21071)
- 6-phosphofructokinase 1 (pfkA, PFK, K00850): human PFKL, PFKM, PFKP; budding yeast PFK1, PFK2; Arabidopsis PFK5, PFK3, PFK1, PFK6, PFK2, PFK7, PFK4; E. coli pfkA
- 6-phosphofructokinase (PFK9, K24182)
- 6-phosphofructokinase 2 (pfkB, K16370): E. coli pfkB

[History]
- EC 2.7.1.11 created 1961, modified 2021

[References]
- RACKER E. Spectrophotometric measurement of hexokinase and phosphohexokinase activity. J Biol Chem 167:843-54 (1947) PMID:20287918
- AXELROD B et al. Phosphonexokinase in higher plants. J Biol Chem 197:89-96 (1952) PMID:12981037
- Ling KH et al. Phosphofructokinase. I. Skeletal muscle. Methods Enzymol 9:425-429 (1966)
- Mansour TE. Phosphofructokinase. II. Heart muscle. Methods Enzymol 9:430-436 (1966)
- Parmeggiani A et al. Crystallization and properties of rabbit skeletal muscle phosphofructokinase. J Biol Chem 241:4625-37 (1966) PMID:4224472
- Sols A and Salas ML. Phosphofructokinase. III. Yeast. Methods Enzymol 9:436-442 (1966)
- Odeide R et al. [Study of an enzyme allosteric to 2 substrates: phosphofructokinase of rat muscle. I. Preparation and crystallization of the enzyme] Bull Soc Chim Biol (Paris) 50:2023-33 (1968) PMID:4237772
- Uyeda K and Kurooka S. Crystallization and properties of phosphofructokinase from Clostridium pasteurianum. J Biol Chem 245:3315-24 (1970) PMID:4248230
- Fishbein R et al. Anomeric specificity of phosphofructokinase from rabbit muscle. J Biol Chem 249:6047-51 (1974) PMID:4278654
- Wurster B and Hess B. Anomeric specificity of fructose-6-phosphate kinase (EC 2.7.1.11) from rabbit muscle. FEBS Lett 38:257-60 (1974) PMID:4277364
- Koerner TA Jr et al. The fructose 6-phosphate site of phosphofructokinase. I. Tautomeric and anomeric specificity. J Biol Chem 249:5749-54 (1974) PMID:4278316
